MNXR116849: XyrA

Reaction: NAD(P) (MNXM137) + xylitol (MNXM737068) = NAD(P)H (MNXM162231) + aldehydo-D-xylose (MNXM734573)
Not balanced or not checked.
EC numbers: 1.1.1.307 (D-xylose reductase [NAD(P)H])

The same reaction in each source database:
- MetaCyc RXN-11315: xylitol + NAD(P)+ <= D-xylose + NAD(P)H + H+
- ModelSEED rxn21627 (XyrA; D-xylose reductase; NAD(P)H-dependent xylose reductase; RXN-11315.c; XylR; dsXR; dual specific xylose reductase; monospecific xylose reductase; msXR; xylitol:NAD(P)+ oxidoreductase; xylose reductase): Xylitol + NAD-P-OR-NOP = H+ + D-Xylose + NADH-P-OR-NOP
